MNXR175953: mycothiol:mycothiol-mycoredoxin disulfide mycothiol transferase

Reaction: Mycoredoxins + mycothione = S-mycothiol-L-cysteine residue + mycothiol
Not balanced or not checked.
Compounds:
- Mycoredoxins (MNXM12303; seedM:cpd27542)
- mycothione (MNXM732149; chebi:16086), C34H58N4O24S2, charge 0, SMILES CC(=O)N[C@@H](CSSC[C@H](NC(C)=O)C(=O)N[C@H]1[C@@H](O[C@@H]2[C@H](O)[C@H](O)[C@@H](O)[C@H](O)[C@H]2O)O[C@H](CO)[C@@H](O)[C@@H]1O)C(=O)N[C@H]1[C@@H](O[C@@H]2[C@H](O)[C@H](O)[C@@H](O)[C@H](O)[C@H]2O)O[C@H](CO)[C@@H](O)[C@@H]1O
- S-mycothiol-L-cysteine residue (MNXM12307; chebi:138035), C20H33N3O13S2*2, charge 0, SMILES [*]N[C@@H](CSSC[C@H](NC(C)=O)C(=O)N[C@H]1[C@@H](O[C@@H]2[C@H](O)[C@H](O)[C@@H](O)[C@H](O)[C@H]2O)O[C@H](CO)[C@@H](O)[C@@H]1O)C([*])=O
- mycothiol (MNXM726899; chebi:16768), C17H30N2O12S, charge 0, SMILES CC(=O)N[C@@H](CS)C(=O)N[C@H]1[C@@H](O[C@@H]2[C@H](O)[C@H](O)[C@@H](O)[C@H](O)[C@H]2O)O[C@H](CO)[C@@H](O)[C@@H]1O

The same reaction in each source database:
- ModelSEED rxn21472 (mycothiol:mycothiol-mycoredoxin disulfide mycothiol transferase; RXN-11188.c): Mycothiol + Mycothiol-mycoredoxin-mixed-disulfides = Mycothione + Mycoredoxins
